Organism: Homo sapiens

Regulation collected from pathway and interaction resources:
Binding partners, no direction known: NME5 [HINT, HPRD, IntAct, SPIKE; PMID 33961781, 16189514, 19447967, 31515488, 17145710]

Intercellular roles and location: intracellular

Target: DYDC2
Identifier: Q96IM9
Protein name: DPY30 domain-containing protein 2